Organism: Brucella suis (strain ATCC 23445 / NCTC 10510)

Member: Elongation factor P, gene efp (BSUIS_B1185), UniProt A9WWI6
  Location: Cytoplasm
  Function: Involved in peptide bond synthesis. Stimulates efficient translation and peptide-bond synthesis on native or reconstituted 70S ribosomes in vitro. Probably functions indirectly by altering the affinity of the ribosome for aminoacyl-tRNA, thus increasing their reactivity as acceptors for peptidyl transferase.
  Evidence for the pathway: by sequence model

Pathway: polypeptide chain elongation (protein biosynthesis) in Brucella suis (strain ATCC 23445 / NCTC 10510).
